# Cytochrome P450 3A28 (gene CYP3A28, UniProt P79102, BMDBP00016)

Organism: Bos taurus
Type: enzyme
EC: 1.14.14.1
General function: Secondary metabolites biosynthesis, transport and catabolism
Specific function: Cytochromes P450 are a group of heme-thiolate monooxygenases. In liver microsomes, this enzyme is involved in an NADPH-dependent electron transport pathway. It oxidizes a variety of structurally unrelated compounds, including steroids, fatty acids, and xenobiotics.

## Reactions
Retinoic acid => all-trans-5,6-Epoxyretinoic acid

## Associated metabolites
Iron; Heme

## Pathways
Arachidonic Acid Metabolism (SMP0087220); Bile Acid Biosynthesis (SMP0087236); Caffeine Metabolism (SMP0087186); Estrone Metabolism (SMP0087272); Retinol Metabolism (SMP0087260)